# Segesterone (USAN/INN)
KEGG drug D10987

Properties
Formula: C21H28O3
Exact mass: 328.2038
Mol weight: 328.44

Efficacy
Contraceptive, Replenisher (progesterone), Progesterone receptor agonist

Targets
NR3C3 (PGR)

Pathways of the targets
Oocyte meiosis (hsa04114)
Progesterone-mediated oocyte maturation (hsa04914)
Estrogen signaling pathway (hsa04915)

Classification
Target-based classification of drugs > Nuclear receptors > Estrogen like receptors > 3-Ketosteroid receptor > NR3C3 (PGR)

Comment
Chemical structure group: DG02828
Product (mixture): D11654<US>

Cross-references
CAS: 7690-08-6
PubChem: 342581828
